Organism: Homo sapiens
Source: CORUM
Purification: affinity chromatography technology
Reference: PMID 34091051

Subunits (2):
- IL15RA (interleukin 15 receptor subunit alpha): Interleukin-15 receptor subunit alpha
- TGFBR2 (transforming growth factor beta receptor 2): TGF-beta receptor type-2

Complex: IL15RA-TGFBR2 complex
